# Cobalamin regulon

Organism: Thermosynechococcus elongatus BP-1
Source: RegPrecise 3
Regulator type: RNA regulatory element
Size: 2 genes in 2 operons
Method: comparative genomics reconstruction; positions are relative to the first gene's start codon

Regulated operons:
Operon cbiX
  Element: ATTGGCGACGTTCAC... at -156 (score 29.7)
  cbiX: Sirohydrochlorin cobaltochelatase (EC 4.99.1.3)
Operon metE
  Element: GGTTGGCTTAGTTGC... at -418 (score 52.3)
  metE (tlr1090): 5-methyltetrahydropteroyltriglutamate--homocysteine methyltransferase (EC 2.1.1.14)

Biological process: Cobalamin biosynthesis
Effector: Adenosylcobalamin
Regulator family: RF00174
Regulog: Cobalamin - Cyanobacteria
